A pathway in Caenorhabditis elegans.

Interactions:
- Pre-replicative complex leads to Phosphorylation of Mcm 2-7 complex + Cdt1 (promoted by (ASK, CDC7, CDK2))
- Phosphorylation of Mcm 2-7 complex leads to DNA polymerase alpha: primase: origin complex (promoted by (RPA1, RPA4, RPA3, RPA2), (pri-1, pri-2), F34D10.2 (evl-18), (F33H2.5 (pole-1), F08B4.5 (pole-2)), (div-1, Y47D3A.29 (pola-1)))
- DNA polymerase alpha: primase: origin complex + (CTP, UTP, ATP, GTP) leads to RNA Primer
- RNA Primer + (dATP, dCTP, dGTP, dUTP) leads to RNA primer-DNA primer
- Phosphorylated Cdc6 leads to Ubiquitinated Cdc6 (promoted by Ubiquitin)
- Ubiquitinated Cdc6 leads to Degraded by proteasome in cytosol
- Pre-replicative complex + ATP leads to Mcm 4,6,7 trimer forms and associates with the replication fork + Phosphorylated Orc1 + ADP + Phosphorylated Cdc6 (dashed line)
- Phosphorylated Orc1 leads to Ubiquitinated Orc1 (promoted by Ubiquitin)
- Ubiquitinated Orc1 leads to Degraded by proteasome in cytosol
- RNA primer-DNA primer leads to p58; p70; p180; p49 (promoted by (rfc-1, RFC4, rfc-3, ARPA (F44B9.8), rfc-2))

Also drawn, without a connecting line: GMNN; CDT1; ubq-2; ubq-1

Genes and proteins (24): mcm-7, rfc-1, pold-1, pole-1, pri-1, evl-18, orc-2, mcm-10, div-1, pri-2, mcm-2, mcm-6, rfc-3, cdc-6, orc-1, pola-1, ubq-1, mcm-3, pole-2, F44B9.8, ubq-2, mcm-5, rfc-2, mcm-4

Metabolites: dATP (CHEBI:16284), ADP (CHEBI:16761), dCTP (CHEBI:16311), ATP (CHEBI:15422), CTP (CHEBI:17677), UTP (CHEBI:15713), dGTP (CHEBI:16497), dUTP (CHEBI:17625), GTP (CHEBI:15996)

Pathway name: DNA replication
Organism: Caenorhabditis elegans. WikiPathways WP192.
Classified as: DNA replication pathway

DNA replication, the basis for biological inheritance, is a fundamental process occurring in all living organisms to copy their DNA. This process is "replication" in that each strand of the original double-stranded DNA molecule serves as template for the reproduction of the complementary strand. Hence, following DNA replication, two identical DNA molecules have been produced from a single double-stranded DNA molecule. Cellular proofreading and error-checking mechanisms ensure near perfect fidelity for DNA replication.

Source: wikipedia:DNA_replication

Diagram labels: 1. Assembly of the pre-replicative complex; Orc Complex; Orc complex; Cdc6; Cdt1; Orc3; Origin; Mcm2; Orc2; Mcm3; Orc5; Mcm4; Orc4; Mcm5; Orc1; Mcm6; Mcm7; Mcm10; 2. Activation of the pre-replicative complex; Geminin; DNA Polymerase; Primase; 3. DNA replication initiation; 4. Switching of origins to post-replicative state; 5. Leading/lagging strand synthesis; RFC Heteropentamer:RNA primer-DNA primer:; RFC Heteropentamer:RNA primer-DNA primer; RNA primer-DNA primer:origin duplex:PCNA; PCNA homotrimer
References:
- Brauchle M et al. (2003) Differential activation of the DNA replication checkpoint contributes to asynchrony of cell division in C. elegans embryos. Curr Biol. PMID 12747829
- Rose A. (2014) Replication and repair WormBook, ed. The C. elegans Research Community, WormBook, doi/10.1895/wormbook. DOI 10.1895/wormbook.1.54.2